usp30 (ZFIN:ZDB-GENE-060526-335)
Organism: Danio rerio
Type: Gene Ontology causal activity model

Annotated activities:
- usp30 has cysteine-type deubiquitinase activity [PMID 28945247]
- usp30 acts causally upstream of or within protein K6-linked deubiquitination [PMID 28945247]